Organism: Mus musculus
Source: miRTarBase
Content: experimentally tested microRNA to target interactions; genes are those of the organism named

Weak evidence from HITS-CLIP聽, PMID 24038734 (1):
- Runx1t1 (RUNX1 translocation partner 1)

microRNA: hsa-miR-581
